enkephalin-Leu, Ala(2)-Arg(6)-
Rattus norvegicus, Comparative Toxicogenomics Database, MeSH C040996

Enkephalin-Leu, Ala(2)-Arg(6)- results in increased phosphorylation of protein:
- Gsk3b (PMID 23651617)

Effects on cell and tissue processes:
- enkephalin-Leu, Ala(2)-Arg(6)- inhibits the reaction [Gentamicins affects positive regulation of cell death], in Kidney Tubules (PMID 23651617)
- enkephalin-Leu, Ala(2)-Arg(6)- affects positive regulation of signal transduction, in Kidney (PMID 23651617)
